Mars: innate immunity interactions
Curated in InnateDB. Organism: Mus musculus.

- Eed interacts with Mars (physical association). coimmunoprecipitation, stem cell, embryo, PMID 24457600; affinity chromatography technology, PMID 24457600